EC 1.1.2.8: alcohol dehydrogenase (cytochrome c) (BRENDA) (part 2 of 2)

Nguyen, T.; Naoki, K.; Kataoka, N.; Matsutani, M.; Ano, Y.; Adachi, O.; Matsushita, K.; Yakushi, T. Characterization of a cryptic, pyrroloquinoline quinone-dependent dehydrogenase of Gluconobacter sp. strain CHM43 (2021), Biosci. Biotechnol. Biochem., 85, 998-1004 .
Organisms: Gluconobacter sp. CHM43
Substrates and products: 1,2-butanediol + phenazine methosulfate -> ? + reduced phenazine methosulfate; 1,2-cyclopentandiol + phenazine methosulfate -> ? + reduced phenazine methosulfate; 1,3-butanediol + phenazine methosulfate -> ? + reduced phenazine methosulfate; 1-cyclohexylethanol + phenazine methosulfate -> ? + reduced phenazine methosulfate; 2,3-butanediol + phenazine methosulfate -> ? + reduced phenazine methosulfate; 2,4-pentanediol + phenazine methosulfate -> ? + reduced phenazine methosulfate; 2-butanol + phenazine methosulfate -> ? + reduced phenazine methosulfate; 2-hexanol + phenazine methosulfate -> ? + reduced phenazine methosulfate; cis-1,2-cyclohexanediol + phenazine methosulfate -> ? + reduced phenazine methosulfate; cyclohexanol + phenazine methosulfate -> ? + reduced phenazine methosulfate; D-arabinose + phenazine methosulfate -> ? + reduced phenazine methosulfate; D-arabitol + phenazine methosulfate -> ? + reduced phenazine methosulfate; D-galactose + phenazine methosulfate -> ? + reduced phenazine methosulfate; D-gluconate + phenazine methosulfate -> ? + reduced phenazine methosulfate; D-lyxose + phenazine methosulfate -> ? + reduced phenazine methosulfate; D-mannitol + phenazine methosulfate -> ? + reduced phenazine methosulfate; D-ribose + phenazine methosulfate -> ? + reduced phenazine methosulfate; D-sorbitol + phenazine methosulfate -> ? + reduced phenazine methosulfate; D-xylose + phenazine methosulfate -> ? + reduced phenazine methosulfate; glyceraldehyde + phenazine methosulfate -> ? + reduced phenazine methosulfate; glycerol + phenazine methosulfate -> ? + reduced phenazine methosulfate; isopropanol + phenazine methosulfate -> ? + reduced phenazine methosulfate; L-arabinose + phenazine methosulfate -> ? + reduced phenazine methosulfate; L-ribose + phenazine methosulfate -> ? + reduced phenazine methosulfate; meso-erythritol + phenazine methosulfate -> ? + reduced phenazine methosulfate; the enzyme oxidizes a wide variety of secondary alcohols but has higher KM-values than PQQ-dependent glycerol dehydrogenase with regard to linear substrates such as glycerol. Cyclic substrates such as cis-1,2-cyclohexanediol are readily oxidized; ribitol + phenazine methosulfate -> ? + reduced phenazine methosulfate; threitol + phenazine methosulfate -> ? + reduced phenazine methosulfate; trans-1,2-cyclohexanediol + phenazine methosulfate -> ? + reduced phenazine methosulfate
Cofactors: pyrroloquinoline quinone (dependent on)
Specific activity: 0.0031 µmol/min/mg (substrate: threitol, pH 5.0, 25°C); 0.0052 µmol/min/mg (substrate: D-arabinose, pH 5.0, 25°C); 0.01 µmol/min/mg (substrate: trans-1,2-cyclohexanediol, pH 5.0, 25°C); 0.018 µmol/min/mg (substrate: glycerol, pH 5.0, 25°C); 0.022 µmol/min/mg (substrate: 1-cyclohexylethanol, pH 5.0, 25°C); 0.027 µmol/min/mg (substrate: D-mannitol, pH 5.0, 25°C); 0.028 µmol/min/mg (substrate: ribitol, pH 5.0, 25°C); 0.03 µmol/min/mg (substrate: 2-hexanol, pH 5.0, 25°C); 0.035 µmol/min/mg (substrate: isopropanol, pH 5.0, 25°C); 0.055 µmol/min/mg (substrate: D-sorbitol, pH 5.0, 25°C); 0.065 µmol/min/mg (substrate: 1,3-butanediol, pH 5.0, 25°C); 0.08 µmol/min/mg (substrate: 1,2-butanediol, pH 5.0, 25°C); 0.084 µmol/min/mg (substrate: cyclohexanol, pH 5.0, 25°C); 0.085 µmol/min/mg (substrate: 2,4-pentanediol, pH 5.0, 25°C); 0.09 µmol/min/mg (substrate: D-ribose, pH 5.0, 25°C); 0.1 µmol/min/mg (substrate: D-lyxose, pH 5.0, 25°C); 0.12 µmol/min/mg (substrate: D-xylose, pH 5.0, 25°C); 0.12 µmol/min/mg (substrate: L-arabinose, pH 5.0, 25°C); 0.13 µmol/min/mg (substrate: D-galactose, pH 5.0, 25°C); 0.13 µmol/min/mg (substrate: D-gluconate, pH 5.0, 25°C); 0.14 µmol/min/mg (substrate: 2-butanol, pH 5.0, 25°C); 0.14 µmol/min/mg (substrate: glyceraldehyde, pH 5.0, 25°C); 0.17 µmol/min/mg (substrate: D-arabitol, pH 5.0, 25°C); 0.19 µmol/min/mg (substrate: meso-erythritol, pH 5.0, 25°C); 0.2 µmol/min/mg (substrate: L-ribose, pH 5.0, 25°C); 0.35 µmol/min/mg (substrate: 1,2-cyclopentandiol, pH 5.0, 25°C); 0.4 µmol/min/mg (substrate: 2,3-butanediol, pH 5.0, 25°C); 0.55 µmol/min/mg (substrate: cis-1,2-cyclohexanediol, pH 5.0, 25°C)
Cloning: a plasmid construct is used to express PQQ-DH9. DH9. The expression host is a derivative Gluconobacter sp. strain of CHM43, which lacks the genes for PQQ-dependent glycerol dehydrogenase and the membrane-bound alcohol dehydrogenase and consequently has minimal ability to oxidize primary and secondary alcohols. The membranes of the transformant exhibited considerable d-arabitol dehydrogenase activity, whereas the reference strain did not, even if it had PQQ-DH9-encoding genes in the chromosome and harbored the empty vector. This suggests that PQQ-DH9 is not expressed in the genome
Names used: PQQ-DH9; pyrroloquinoline quinone-dependent dehydrogenase

Wu, X.; Yao, H.; Cao, L.; Zheng, Z.; Chen, X.; Zhang, M.; Wei, Z.; Cheng, J.; Jiang, S.; Pan, L.; Li, X. Improving Acetic Acid Production by Over-Expressing PQQ-ADH in Acetobacter pasteurianus (2017), Front. Microbiol., 8, 1713 .
Organisms: Acetobacter pasteurianus, Acetobacter pasteurianus JST-S
Protein: KY643658: subunits I (adhA), KY584296: subunit II (adhB) [Acetobacter pasteurianus, Acetobacter pasteurianus JST-S]
Function: metabolism (key enzyme in the ethanol oxidase respiratory chain of acetic acid bacteria) [Acetobacter pasteurianus]
Cloning: Acetobacter pasteurianus JSTS subunits I (adhA) and II (adhB) of the enzyme (PQQ-ADH) are amplified by PCR, subcloned into a vector, and transformed back into Acetobacter pasteurianus JST-S. The acetic acid production is improved by the engineered strain (61.42 g/l) while the residual ethanol content (4.18 g/l) is decreased [Acetobacter pasteurianus]
Names used: PQQ-ADH [Acetobacter pasteurianus]; pyrroquinoline quinone-dependent alcohol dehydrogenase [Acetobacter pasteurianus]

Singh, V.S.; Dubey, A.P.; Gupta, A.; Singh, S.; Singh, B.N.; Tripathi, A.K. Regulation of a glycerol-induced quinoprotein alcohol dehydrogenase by ?54 and a LuxR-type regulator in Azospirillum brasilense Sp7 (2017), J. Bacteriol., 199, e00035-17 .
Organisms: Azospirillum brasilense, Azospirillum brasilense Sp7
Function: malfunction (inactivation of exaA adversely affects the growth of Azospirillum brasilense on glycerol) [Azospirillum brasilense]; metabolism (the enzyme plays an important role in the catabolism of alcohols in bacteria) [Azospirillum brasilense]
Expression: up-regulated (expression is upregulated when Azospirillum brasilense Sp7 is grown in medium containing glycerol as a source of carbon) [Azospirillum brasilense]
Names used: exaA [Azospirillum brasilense]; quinoprotein alcohol dehydrogenase [Azospirillum brasilense]

Wehrmann, M.; Billard, P.; Martin-Meriadec, A.; Zegeye, A.; Klebensberger, J. Functional role of lanthanides in enzymatic activity and transcriptional regulation of pyrroloquinoline quinone-dependent alcohol dehydrogenases in Pseudomonas putida KT2440 (2017), mBio, 8, e00570-17 .
Organisms: Pseudomonas putida
Protein: pedE (Q88JH5)
Substrates and products: 1-butanol + phenazine methosulfate -> butanal + reduced phenazine methosulfate; 1-hexanol + phenazine methosulfate -> hexanal + reduced phenazine methosulfate; 1-octanol + phenazine methosulfate -> octanal + reduced phenazine methosulfate; 2,3-butanediol + phenazine methosulfate -> ? + reduced phenazine methosulfate; 2-butanol + phenazine methosulfate -> butan-2-one + reduced phenazine methosulfate; 2-phenylethanol + phenazine methosulfate -> phenylacetaldehyde + reduced phenazine methosulfate; acetaldehyde + phenazine methosulfate -> ? + reduced phenazine methosulfate; butyraldehyde + phenazine methosulfate -> ? + reduced phenazine methosulfate; cinnamyl alcohol + phenazine methosulfate -> cinnamyl aldehyde + reduced phenazine methosulfate; ethanol + phenazine methosulfate -> acetaldehyde + reduced phenazine methosulfate; ethanolamine + phenazine methosulfate -> ? + reduced phenazine methosulfate; farnesol + phenazine methosulfate -> farnesal + reduced phenazine methosulfate; hexanal + phenazine methosulfate -> ? + reduced phenazine methosulfate; methanol + phenazine methosulfate -> formaldehyde + reduced phenazine methosulfate; octanal + phenazine methosulfate -> ? + reduced phenazine methosulfate
Metals and ions: Ca2+ (the enzyme is only active in the presence of Ca2+)
KM: 0.085 mM for ethanol (pH 8.0, 30°C); 0.115 mM for 2-phenylethanol (pH 8.0, 30°C); 0.899 mM for acetaldehyde (pH 8.0, 30°C)
kcat/KM: 0.007 mM-1 s-1 for acetaldehyde (pH 8.0, 30°C); 0.051 mM-1 s-1 for 2-phenylethanol (pH 8.0, 30°C); 0.081 mM-1 s-1 for ethanol (pH 8.0, 30°C)
Function: physiological function (functional redundancy and inverse regulation of PedE (Ca2+-dependent PQQ-ADH) and PedH (lanthanide-dependent PQQ-ADH) represent an adaptive strategy of Pseudomonas putida KT2440 to optimize growth with volatile alcohols in response to the availability of different lanthanides)
Names used: Ca2+-dependent PQQ-ADH; PedE; pyrroloquinoline quinone-dependent alcohol dehydrogenases

Wehrmann, M.; Klebensberger, J. Engineering thermal stability and solvent tolerance of the soluble quinoprotein PedE from Pseudomonas putida KT2440 with a heterologous whole-cell screening approach (2018), Microb. Biotechnol., 11, 399-408 .
Organisms: Pseudomonas putida
Protein: pedE (Q88JH5)
Substrates and products: 2-phenylethanol + phenazine methosulfate -> phenylacetaldehyde + reduced phenazine methosulfate (converted with 76% of the activity determined with ethanol); acetaldehyde + phenazine methosulfate -> ? + reduced phenazine methosulfate (converted with 71% of the activity determined with ethanol); ethanol + phenazine methosulfate -> acetaldehyde + reduced phenazine methosulfate
KM: 0.061 mM for ethanol (mutant enzyme R91D/E408P/N410K, pH and temperature not specified in the publication); 0.074 mM for ethanol (wild-type enzyme, pH and temperature not specified in the publication)
kcat/KM: 92 mM-1 s-1 for ethanol (mutant enzyme R91D/E408P/N410K, pH and temperature not specified in the publication); 93 mM-1 s-1 for ethanol (wild-type enzyme, pH and temperature not specified in the publication)
Variants: E408P (mutant shows a 2.3fold increased stability upon incubation at 45°C for 1 h compared with the wild-type allele); N410K (44% relative residual activities compared with 23% for the wild-type allele upon 1 h incubation at 45°C); N410S (about 30% relative residual activities compared with 23% for the wild-type allele upon 1 h incubation at 45°C); N410T (about 35% relative residual activities compared with 23% for the wild-type allele upon 1 h incubation at 45°C); R91D (41% relative residual activities compared with 23% for the wild-type allele upon 1 h incubation at 45°C); R91D/E408P (mutant shows a 3.2fold stability upon incubation at 45°C for 1 h compared with the wild-type allele); R91D/E408P/N410K (mutant shows a 4.0fold increased stability upon incubation at 45°C for 1 h compared with the wild-type allele); R91D/E408P/N410K (the mutant exhibits a 7°C increase in thermal stability but also a twofold increase in residual activity upon incubation with up to 50% dimethyl sulfoxide, while showing no significant difference in enzymatic efficiency (kcat/KM)); R91E (about 35% relative residual activities compared with 23% for the wild-type allele upon 1 h incubation at 45°C); R91Q (about 30% relative residual activities compared with 23% for the wild-type allele upon 1 h incubation at 45°C)
Thermal stability: 45 °C (relative residual activity upon 1 h incubation: about 20% (wild-type enzyme), 41% (mutant enzyme R19D), about 35% (mutant enzyme R191E), about 30% (mutant enzyme R191Q), 44% (mutant enzyme N410K), about 40% (mutant enzyme N410T), about 30% (mutant enzyme N410S), 69% (mutant enzyme E408P))
Cloning: C-terminally His-tagged wild-type and mutant enzyme forms are expressed in Escherichia coli BL21(DE3)
Purification: C-terminally His-tagged PQQ-ADHs are expressed in Escherichia coli BL21(DE3)
Names used: PedE; PP_2674; PQQ-ADH